MNXR184547: reaction in the MetaNetX namespace

Reaction: tetradecanoyl-CoA + ACP = CoA + O-(S-tetradecanoylpantetheine-4'-phosphoryl)-L-serine residue
Not balanced or not checked.
Compounds:
- tetradecanoyl-CoA (MNXM1104283; chebi:57385), C35H58N7O17P3S, charge -4, SMILES CCCCCCCCCCCCCC(=O)SCCNC(=O)CCNC(=O)[C@H](O)C(C)(C)COP(=O)([O-])OP(=O)([O-])OC[C@H]1O[C@@H](N2C=NC3=C2N=CN=C3N)[C@H](O)[C@@H]1OP(=O)([O-])[O-]
- ACP (MNXM740696; seedM:cpd11493)
- CoA (MNXM727276; chebi:57287), C21H32N7O16P3S, charge -4, SMILES CC(C)(COP(=O)([O-])OP(=O)([O-])OC[C@H]1O[C@@H](N2C=NC3=C2N=CN=C3N)[C@H](O)[C@@H]1OP(=O)([O-])[O-])[C@@H](O)C(=O)NCCC(=O)NCCS
- O-(S-tetradecanoylpantetheine-4'-phosphoryl)-L-serine residue (MNXM728549; chebi:78477), C28H51N3O9PS*2, charge -1, SMILES [*]N[C@@H](COP(=O)([O-])OCC(C)(C)[C@@H](O)C(=O)NCCC(=O)NCCSC(=O)CCCCCCCCCCCCC)C([*])=O

The same reaction in each source database:
- ModelSEED rxn42331: CoA + Myristoyl-ACPs = Myristoyl-CoA + ACP
